A drug

## Properties
  Formula: C19H20N2O2
  Exact mass: 308.1525
  Mol weight: 308.37

## Efficacy
  Analgesic, Anti-inflammatory, Antipyretic, Antirheumatic, COX inhibitor

## Targets
  PTGS1 (COX1)
  PTGS2 (COX2)

## Pathways of the targets
  Arachidonic acid metabolism (hsa00590)

## Interactions
  CYP inhibition: CYP2C9

## Class
  Anti-inflammatory
  DG01504  Nonsteroidal anti-inflammatory drug (NSAID)
  DG01947  Anti-inflammatory drug, pyrazolone
  DG01949  Anti-inflammatory drug, phenylbutazone
  Metabolizing enzyme inhibitor
  DG01643  CYP2C9 inhibitor

Name of this drug: Phenylbutazone (JP19/USP/INN)
KEGG drug D00510
Also called: Azolid (TN)

## Classification
  Anatomical Therapeutic Chemical (ATC) classification > M MUSCULO-SKELETAL SYSTEM > M01 ANTIINFLAMMATORY AND ANTIRHEUMATIC PRODUCTS > M01A ANTIINFLAMMATORY AND ANTIRHEUMATIC PRODUCTS, NON-STEROIDS > M01AA Butylpyrazolidines > M01AA01 Phenylbutazone
  Anatomical Therapeutic Chemical (ATC) classification > M MUSCULO-SKELETAL SYSTEM > M02 TOPICAL PRODUCTS FOR JOINT AND MUSCULAR PAIN > M02A TOPICAL PRODUCTS FOR JOINT AND MUSCULAR PAIN > M02AA Antiinflammatory preparations, non-steroids for topical use > M02AA01 Phenylbutazone
  Drug groups > Anti-inflammatory > DG01504  Nonsteroidal anti-inflammatory drug (NSAID) > DG01947  Anti-inflammatory drug, pyrazolone > DG01949  Anti-inflammatory drug, phenylbutazone > DG00745  Phenylbutazone
  Drug groups > Metabolizing enzyme inhibitor > DG01643  CYP2C9 inhibitor > DG00745  Phenylbutazone
  Target-based classification of drugs > Enzymes > Oxidoreductases (EC1) > Prostaglandin synthase > PTGS1 (COX1)
  Target-based classification of drugs > Enzymes > Oxidoreductases (EC1) > Prostaglandin synthase > PTGS2 (COX2)
  Drugs listed in the Japanese Pharmacopoeia > Chemicals
  Drug metabolizing enzymes and transporters [br08309.html] > Drug metabolizing enzymes

## Comment
  Pyrazolon derivative
  Same as: C07440
  ATC code: M01AA01 M02AA01
  Chemical structure group: DG00745

## Cross-references
  CAS: 50-33-9
  PubChem: 7847576
  ChEBI: 48574
  PDB-CCD: P1Z[PDBj]
  LigandBox: D00510
  J-GLOBAL: J792G
